# Aflibercept (USAN/INN)
KEGG drug D09574
Also called: Aflibercept (genetical recombination) (JAN); Aflibercept (genetical recombination) [Aflibercept biosimilar 1] (JAN); Aflibercept (genetical recombination) [Aflibercept biosimilar 2] (JAN); Aflibercept (genetical recombination) [Aflibercept biosimilar 3] (JAN); Aflibercept (genetical recombination) [Aflibercept biosimilar 4] (JAN); Ziv-aflibercept; Aflibercept-mrbb; Eylea (TN); Zaltrap (TN); Ahzantive (TN)

## Properties
Formula: C4318H6788N1164O1304S32
Exact mass: 96837.1694
Mol weight: 96897.26
Type: Peptide
Sequence: SDTGRPFVEM YSEIPEIIHM TEGRELVIPC RVTSPNITVT LKKFPLDTLI PDGKRIIWDS RKGFIISNAT YKEIGLLTCE ATVNGHLYKT NYLTHRQTNT IIDVVLSPSH GIELSVGEKL VLNCTARTEL NVGIDFNWEY PSSKHQHKKL VNRDLKTQSG SEMKKFLSTL TIDGVTRSDQ GLYTCAASSG LMTKKNSTFV RVHEKDKTHT CPPCPAPELL GGPSVFLFPP KPKDTLMISR TPEVTCVVVD VSHEDPEVKF NWYVDGVEVH NAKTKPREEQ YNSTYRVVSV LTVLHQDWLN GKEYKCKVSN KALPAPIEKT ISKAKGQPRE PQVYTLPPSR DELTKNQVSL TCLVKGFYPS DIAVEWESNG QPENNYKTTP PVLDSDGSFF LYSKLTVDKS RWQQGNVFSC SVMHEALHNH YTQKSLSLSP G (Disulfide bridge: 30-79, 124-185, 246-306, 352-410, 211-211', 214-214')

## Efficacy
Angiogenesis inhibitor

## Diseases
Age-related macular degeneration
Macular edema
Diabetic macular edema
Diabetic retinopathy
Colorectal cancer

## Targets
VEGFA
VEGFB
PGF

## Pathways of the targets
VEGF signaling pathway (hsa04370)
Pathways in cancer (hsa05200)

## Classification
Anatomical Therapeutic Chemical (ATC) classification > L ANTINEOPLASTIC AND IMMUNOMODULATING AGENTS > L01 ANTINEOPLASTIC AGENTS > L01X OTHER ANTINEOPLASTIC AGENTS > L01XX Other antineoplastic agents > L01XX44 Aflibercept
Anatomical Therapeutic Chemical (ATC) classification > S SENSORY ORGANS > S01 OPHTHALMOLOGICALS > S01L OCULAR VASCULAR DISORDER AGENTS > S01LA Antineovascularisation agents > S01LA05 Aflibercept
USP drug classification > Antineoplastics > Antineoplastics, Other > Antineoplastics, Miscellaneous > Ziv-aflibercept
USP drug classification > Ophthalmic Agents > Ophthalmic Agents, Other > Aflibercept
Therapeutic category of drugs in Japan > 1  Agents affecting nervous system and sensory organs > 13  Agents affecting sensory organs > 131  Ophthalmic agents > 1319  Others
Target-based classification of drugs > Signaling molecules and receptors > Cytokines > Growth factors (RTK-binding) > PGF
Target-based classification of drugs > Signaling molecules and receptors > Cytokines > Growth factors (RTK-binding) > VEGFA
Target-based classification of drugs > Signaling molecules and receptors > Cytokines > Growth factors (RTK-binding) > VEGFB
New drug approvals in the USA [br08319.html] > New molecular entities and new therapeutic biological products
New drug approvals in Europe [br08329.html] > European public assessment reports (EPAR) authorised medicine
New drug approvals in Japan [br08318.html] > Drugs with new active ingredients
New drug approvals in the USA, Europe and Japan [br08328.html] > Approval dates by FDA, EMA and PMDA

## Comment
fusion protein
VEGF-Trap
Inhibitor of aberrant angiogenesis-vascular leak and inflammation, angiogenesis inhibitor for treatment of cancer
Therapeutic category: 1319
ATC code: L01XX44 S01LA05
Product: D09574<JP/US>

## Cross-references
CAS: 862111-32-8
PubChem: 124490314
